Increased, ER binding to T.F. to DNA (non-classical pathway)
Key event 1188, AOP-Wiki

Level of organisation: Molecular
Cell type: eukaryotic cell
Component: process estrogen receptor binding (GO:0030331), object serotransferrin (PR:000016261), action increased
Upstream events: Agonism, Estrogen receptor; Increased, Non-genomic signaling
Downstream events: Increase, Cell Proliferation (Epithelial Cells); Altered, Gene Expression

Part of:
- Estrogen receptor activation leading to breast cancer (AOP 200, as key event)